12-Hydroxy-5,8,10,14-eicosatetraenoic Acid
Cavia, Comparative Toxicogenomics Database, MeSH D019377

Effects on cell and tissue processes:
- 12-Hydroxy-5,8,10,14-eicosatetraenoic Acid results in increased neutrophil extravasation, in Skin (PMID 7714764)
- CP 105696 inhibits the reaction [12-Hydroxy-5,8,10,14-eicosatetraenoic Acid results in increased neutrophil extravasation], in Skin (PMID 7714764)
